Complex: SWI/SNF ATP-dependent chromatin remodeling complex, ACTL6B-ARID1B-SMARCA2 variant
Organism: Homo sapiens
Complex Portal accession: CPX-1210
Also called: BAF complex; mammalian SWI/SNF complex; BAF ATP-dependent chromatin remodeling complex; SWI/SNF ATP-dependent chromatin remodelling complex; Brahma complex; SWI/SNF complex; SWItch/Sucrose Non-Fermentable complex; BRG1-associated factors complex; BRM-associated factors complex; mSWI/SNF complex; SWI/SNF-A complex

An ATP-dependent chromatin remodeling complex which is recruited to tissue- and lineage-specific promoters and enhancers of target genes and then alters chromatin structure. The precise process is undefined but the complex appears to reduce the superhelicity of the promoter region DNA around nucleosomes and may produce short DNA loops that are detached from the the nucleosomes, enabling access to the promoter region for a range of transcription factors and the pre-initiation complex (PIC). The complex also plays a role in double-strand break and nucleotide excision repair mechanisms and in the decatenation of newly replicated sister chromatids, a requirement for proper chromosome segregation during mitosis. Also targeted to chromatin by phosphatidylinositol-4,5-bisphosphate which promotes the complex binding to actin filaments. The complex additionally interacts with a range of nuclear receptors and the vitamin D receptor (VDR, P11473) via SMARCD subunits. Regulates cell differentiation in several lineages, such as T cells and myocytes, and specific variants exist in embryonic stem cells (esBAF) and neuronal progenitor cells (npBAF). Acts as transcriptional repressor of neuronal genes in non-neuronal cells by interacting with the REST repressor complex and histone deacetylases (HDACs). In this variant of the complex transcriptional activation is probably driven by the presence of the ARID1B subunit. Removes Polycomb repressive complex 1 and 2 (PRC1 & PRC2) resulting in promoter activation via deubiquitination of H2AK119 and demethylation of H3K27. Activates, among others, transcription of oestrogen-responsive genes, glucocorticoid receptor-dependent genes and genes activating the Notch-signalling pathway. The SWI/SNF complexes have been reported as consisting of 8 to 14 subunits. It is likely that the two ATPases, SMARCA2/BRM (this complex) and SMARCA4/BRG1 (CPX-1211) do not co-occur in the same complex. SMARCD1 (BAF60A) and SMARCD2 (BAF60B) also may not co-occur. The following proteins may be associated with SWI/SNF (BAF) complex variants, with one or more from each family present in any given complex: DPF2/BAF45D (Q92785), BRD9 (Q9H8M2), SS18 (Q15532), BCL11A (Q9H165), BCL11B (Q9C0K0), BCL7A (Q4VC05), BCL7B (Q9BQE9), BCL7C (Q8WUZ0). Mutations in several subunits affect tissue and developmental processes such as nervous system and cardiac development and maintenance of pluripotency resulting in tumorigenesis or the development of intellectual disorders.

Properties: MW approximately 2 MDa. May contain 2 instances of each subunit as calculated total MW for all subunits is approximately 1 MDa. While the complex is recruited to chromatin by lineage-specific transcription factors it also binds directly to the DNA via several of its subunits, such as ARID1B, SMARCB1 and SMARCE1. SMARCE1 also has DNA binding-bending activity.

Gene Ontology: regulation of G1/S transition of mitotic cell cycle (GO:2000045); positive regulation of double-strand break repair (GO:2000781); regulation of nucleotide-excision repair (GO:2000819); brahma complex (GO:0035060); chromatin remodeling (GO:0006338); double-stranded DNA binding (GO:0003690); ATPase activity (GO:0016887); chromatin (GO:0000785); regulation of mitotic metaphase/anaphase transition (GO:0030071); ATP binding (GO:0005524); DNA binding, bending (GO:0008301); phosphatidylinositol-4,5-bisphosphate binding (GO:0005546); positive regulation of cell differentiation (GO:0045597); positive regulation of T cell differentiation (GO:0045582); regulation of transcription from RNA polymerase II promoter (GO:0006357); regulation of G0 to G1 transition (GO:0070316); positive regulation of myoblast differentiation (GO:0045663); ATPase-dependent chromatin remodeler activity (GO:0140658)

Components:
1. ACTL6B (Actin-like protein 6B, UniProt O94805)
2. SMARCA2 (SWI/SNF-related matrix-associated actin-dependent regulator of chromatin subfamily A member 2, UniProt P51531)
3. ACTB (Actin, cytoplasmic 1, UniProt P60709)
4. SMARCB1 (SWI/SNF-related matrix-associated actin-dependent regulator of chromatin subfamily B member 1, UniProt Q12824)
5. SMARCD3 (SWI/SNF-related matrix-associated actin-dependent regulator of chromatin subfamily D member 3, UniProt Q6STE5)
6. ARID1B (AT-rich interactive domain-containing protein 1B, UniProt Q8NFD5)
7. SMARCC2 (SWI/SNF complex subunit SMARCC2, UniProt Q8TAQ2)
8. SMARCC1 (SWI/SNF complex subunit SMARCC1, UniProt Q92922)
9. SMARCD2 (SWI/SNF-related matrix-associated actin-dependent regulator of chromatin subfamily D member 2, UniProt Q92925)
10. SMARCE1 (SWI/SNF-related matrix-associated actin-dependent regulator of chromatin subfamily E member 1, UniProt Q969G3)
11. SMARCD1 (SWI/SNF-related matrix-associated actin-dependent regulator of chromatin subfamily D member 1, UniProt Q96GM5)

Disease: Coffin-Siris syndrome (CSS) [MONDO:0015452]: a rare congenital multi-systemic genetic disorder characterized by aplasia or hypoplasia of the distal phalanx or nail of the fifth digit, developmental delay, intellectual disability, coarse facial features, and other variable clinical manifestations.; Intellectual disability-sparse hair-brachydactyly syndrome [MONDO:0011053]: a very rare condition of unknown etiology consisting of short stature, hypotrichosis, brachydactyly with cone-shaped epiphyses, epilepsy and severe mental delay. After the initial delineation of this syndrome by Nicolaides and Baraitser in 1993, only five more patients were published in the literature up to now.; Cancer [MONDO:0004992]: a variety of mutations in several subunits can cause a wide range of cancers. Mutations in the BGM homologue BRG1 (P51532) are particularly linked to tumorigenesis.
EC: 3.6.4
PDB structures: 5gjk
Evidence: biological system reconstruction evidence based on inference from background scientific knowledge used in manual assertion (ECO:0005547)
References: PMID 11790558, PMID 18809673, PMID 23644491, PMID 11073988, PMID 9843504, PMID 28408647, PMID 10884406, PMID 9845365, PMID 12620226, PMID 28695822